N-Acetyl-L-leucine (cpd01754) in ModelSEED biochemistry

formula C8H14NO3, charge -1, mass 172.0; SMILES CC(=O)N[C@@H](CC(C)C)C(=O)[O-]; InChIKey WXNXCEHXYPACJF-ZETCQYMHSA-M

Synonyms: (2S)-2-acetamido-4-methylpentanoate; N-acetyl-leucine; N-acetyl-L-leucinate; N-acetyl-L-leucinate anion; N-acetyl-L-leucinate(1-)

KEGG C02710; MetaCyc CPD-433; ChEBI 58270

Formed in:
- Acetyl-CoA + L-Leucine <=> CoA + H+ + N-Acetyl-L-leucine (rxn00805, EC 2.3.1.66)
Consumed in:
- N-Acetyl-L-leucine <=> N-acetyl-D-leucine (rxn56437)